The formation of adenomyotic lesions due to the endometrial–myometrial interface disruption (EMID)
The Pathogenesis of Adenomyosis vis-à-vis Endometriosis. Sun-Wei Guo. J Clin Med. 2020 Feb;9(2):485. PMC7073526, F3

Schematic illustration of the formation of adenomyotic lesions due to the endometrial–myometrial interface disruption (EMID). Iatrogenic procedures causes disruption at the endometrial–myometrial interface (EMI), which leads to platelet aggregation and the induction of HIF-1α, effectively causing tissue hypoxia. Uterine hyperperistalsis may also induce EMI disruption (shown in dashed arrow). As a result, genes involved in estrogen production are upregulated, resulting in increased local production of estrogen and subsequent induction of both ERα and ERβ, which, in turn, leads to the induction of the OT/OTR signaling and increased uterine peristalsis. In addition, tissue hypoxia activates TGF-β1, VEGF, PDGF, COX-2, and SDF-1 signaling pathways, leading to increased angiogenesis, vascularature, and the recruitment of BMDSCs to the wounding site. The induction of COX-2 would also increase the production of PGH2 and TXA2, which also enhances uterine peristalsis. Moreover, the TGF-β1 signaling pathway induces EMT, leading to the invasion of endometrial epithelial cells to the EMI and further down to the myometrium. Tissue injury also would activate the HPA axis, leading to the release of catecholamines and PGE2, which collectively result in impaired cell-mediated immunity and, as such, enhances the survival of displaced and dispersed endometrial cells within the myometrium. All these events ultimately lead to the formation of adenomyotic lesions in the myometrium. Abbreviations used: BMDSC: bone marrow derived stem cells; COX-2: cyclooxygenase-2; E2: 17β-estradial; EMI: endometrial-myometrial interface; EMT: epithelial-mesenchymal transition; ERα: estrogen receptor α; ERβ: estrogen receptor β; HIF-1α: hypoxia-inducible factor 1α; HPA: hypothalamic-pituitary-adrenal; P450 aromatase: aromatase; PDGF: platelet-derived growth factor; OT: oxytocin; OTR: oxytocin receptor; PGE2: prostaglandin E2; PGH2: prostaglandin H2; SDF-1: stromal cell-derived factor 1; SF-1: steroidogenic factor-1; StAR: steroidogenic acute regulatory protein; TGF-β1: transforming growth factor β1; TXA2: thromboxane A2; VEGF: vascular endothelial growth factor.
